MNXR118806: reaction in the MetaNetX namespace

Reaction: D-glucose + a protopanaxadiol-type ginsenoside with no glycosidic modification at position 3 = a protopanaxadiol-type ginsenoside with one glucosyl residue at position 3 + H2O
Not balanced or not checked.
Compounds:
- D-glucose (MNXM1364061; chebi:4167), C6H12O6, charge 0, SMILES OC[C@H]1OC(O)[C@H](O)[C@@H](O)[C@@H]1O
- a protopanaxadiol-type ginsenoside with no glycosidic modification at position 3 (MNXM148006; metacycM:Protopanaxadiol-type-3OH-ginsenosides), C30H51O3*, charge 0, SMILES [*]O[C@@](C)(CCC=C(C)C)[C@H]1CC[C@]2(C)[C@@H]1[C@H](O)C[C@@H]1[C@@]3(C)CC[C@H](O)C(C)(C)[C@@H]3CC[C@]12C
- a protopanaxadiol-type ginsenoside with one glucosyl residue at position 3 (MNXM148007; metacycM:3Glc-Protopanaxadiol-ginsenosides), C36H61O8*, charge 0, SMILES [*]O[C@@](C)(CCC=C(C)C)[C@H]1CC[C@]2(C)[C@@H]1[C@H](O)C[C@@H]1[C@@]3(C)CC[C@H](O[C@@H]4O[C@H](CO)[C@@H](O)[C@H](O)[C@H]4O)C(C)(C)[C@@H]3CC[C@]12C
- H2O (WATER; mnx:WATER), H2O, charge 0, SMILES [H]O[H]

The same reaction in each source database:
- MetaCyc RXN-14619: a protopanaxadiol-type ginsenoside with one glucosyl residue at position 3 + H2O = a protopanaxadiol-type ginsenoside with no glycosidic modification at position 3 + D-glucopyranose
